Text mining of the figure suggests these Homo sapiens genes: BRAF, CYLD, CAPS
Text mining of the figure suggests these Mus musculus genes: Braf, Rip, Cyld

Caption: A novel signaling pathway ERK-Snail1-CYLD-RIPK1-NF-κB contributes to resistance of melanoma cells to BRAF inhibitors. In brief, aberrant activation of ERK1/2 in melanoma cells resistant to BRAF inhibitors downregulates the transcription of CYLD via Snail1, which is a transcription repressor of CYLD. Consequentially, suppression of CYLD sustains cIAP-mediated K63-linked ubiquitination of RIP1, thus leading to activation of NF-κB and subsequent protection of melanoma cells from BRAF inhibitor-induced killing
Paper: RIP1 protects melanoma cells from apoptosis induced by BRAF/MEK inhibitors. Fu Xi Lei, et al. Cell Death Dis. 2018 Jun;9(6):679. PMC5992182, F6
Pathway figure: RIP1 protects melanoma cells from apoptosis induced by BRAF/MEK inhibitors
